ADPRM
Organism: Homo sapiens
Identifier: Q3LIE5
Protein name: Manganese-dependent ADP-ribose/CDP-alcohol diphosphatase

Regulation collected from pathway and interaction resources:
1. AR (Androgen receptor) regulates transcription of ADPRM [HTRIdb; PMID 20610535]

Intercellular roles and location: intracellular